Reactions and enzymes of one metabolic pathway
- UDP-N-acetylglucosamine 4,6-dehydratase (configuration-inverting) (EC 4.2.1.115): UDP-N-acetyl-alpha-D-glucosamine = UDP-2-acetamido-2,6-dideoxy-beta-L-arabino-hex-4-ulose + H2O
   note: natural substrates
   ids: MetaCyc RXN-9998; SABIO-RK 14430; BRENDA BR49016
-  (EC 2.5.1): 2,4-Diacetamido-2,4,6-trideoxy-beta-L-gulose + Phosphoenolpyruvate + H2O <=> 5,7-Diacetamido-3,5,7,9-tetradeoxy-L-glycero-D-galacto-non-2-ulosonic acid + Orthophosphate
   note: natural substrates
   ids: MetaCyc RXN-17078
-  (EC 2.3.1): UDP-4-amino-4,6-dideoxy-N-acetyl-beta-L-idosamine + Acetyl-CoA <=> UDP-2,4-diacetamido-2,4,6-trideoxy-beta-L-idose + CoA
   note: natural substrates
   ids: MetaCyc RXN-17081
-  (EC 2.6.1); UDP-N-acetylbacillosamine transaminase (EC 2.6.1.34): UDP-2-acetamido-2,6-dideoxy-beta-L-arabino-hexos-4-ulose + L-Glutamate <=> UDP-4-amino-4,6-dideoxy-N-acetyl-beta-L-idosamine + 2-Oxoglutarate
   note: natural substrates
   ids: MetaCyc RXN-17082
-  (EC 2.7.7): CTP + 5,7-Diacetamido-3,5,7,9-tetradeoxy-L-glycero-D-galacto-non-2-ulosonic acid <=> CMP-5,7-diacetamido-3,5,7,9-tetradeoxy-L-glycero-D-galacto-non-2-ulosonic acid + Diphosphate
   note: natural substrates
   ids: MetaCyc RXN-17083
-  (EC 5.1.3): UDP-2,4-diacetamido-2,4,6-trideoxy-beta-L-idose <=> UDP-2,4-diacetamido-2,4,6-trideoxy-beta-L-gulose
   note: natural substrates
   ids: MetaCyc RXN-17080
-  (EC 3.6.1): UDP-2,4-diacetamido-2,4,6-trideoxy-beta-L-gulose + H2O <=> 2,4-Diacetamido-2,4,6-trideoxy-beta-L-gulose + UDP
   note: natural substrates
   ids: MetaCyc RXN-17079
Gene names in square brackets are Swiss-Prot proteins with that EC number.

Pathway: CMP-diacetamido-8-epilegionaminic acid biosynthesis (MetaCyc pathway; reactions matched in BKMS-react)